Reaction: [amino-group carrier protein]-C-terminal-gamma-(L-glutamyl)-L-glutamate (MNXM1090625) + ATP (MNXM3) = [amino-group carrier protein]-C-terminal-gamma-(5-phospho-L-glutamyl)-L-glutamate (MNXM1090626) + ADP (MNXM40333)
Not balanced or not checked.
Compounds:
- [amino-group carrier protein]-C-terminal-gamma-(L-glutamyl)-L-glutamate (MNXM1090625; rheaG:13311)
- ATP (MNXM3; chebi:30616), C10H12N5O13P3, charge -4, SMILES NC1=NC=NC2=C1N=CN2[C@@H]1O[C@H](COP(=O)([O-])OP(=O)([O-])OP(=O)([O-])[O-])[C@@H](O)[C@H]1O
- [amino-group carrier protein]-C-terminal-gamma-(5-phospho-L-glutamyl)-L-glutamate (MNXM1090626; rheaG:13313)
- ADP (MNXM40333; chebi:456216), C10H12N5O10P2, charge -3, SMILES NC1=NC=NC2=C1N=CN2[C@@H]1O[C@H](COP(=O)([O-])OP(=O)([O-])[O-])[C@@H](O)[C@H]1O

The same reaction in each source database:
- Rhea: [amino-group carrier protein]-C-terminal-gamma-(L-glutamyl)-L-glutamate + ATP = [amino-group carrier protein]-C-terminal-gamma-(5-phospho-L-glutamyl)-L-glutamate + ADP

Names: [amino-group carrier protein]-L-glutamate 6-kinase
EC numbers: 2.7.2.19 ([amino-group carrier protein]-L-glutamate 6-kinase)
Source identifiers: Rhea 52632
MetaNetX MNXR169900
